Glycolysis in Scylla paramamosain (Mud crab)

Class: Carbohydrate degradation

Sub-pathway: D-glyceraldehyde 3-phosphate from glycerone phosphate
Step 1 of 1: Triosephosphate isomerase, UniProt A0A1L5YRA2, EC 5.3.1.1, 4.2.3.3
  D-glyceraldehyde 3-phosphate = dihydroxyacetone phosphate [RHEA:18585]
  dihydroxyacetone phosphate = methylglyoxal + phosphate [RHEA:17937]
  Location: Cytoplasm
  Function: Triosephosphate isomerase is an extremely efficient metabolic enzyme that catalyzes the interconversion between dihydroxyacetone phosphate (DHAP) and D-glyceraldehyde-3-phosphate (G3P) in glycolysis and gluconeogenesis.
  Function: It is also responsible for the non-negligible production of methylglyoxal a reactive cytotoxic side-product that modifies and can alter proteins, DNA and lipids.
  Evidence for the pathway: by sequence model
